Complex: GABA-A receptor, alpha6-beta3-gamma2
Organism: Rattus norvegicus
Complex Portal accession: CPX-405
Also called: GABA-A receptor alpha6-beta3-gamma2
Assembly: Heteropentamer

Ligand-gated chloride channel which acts as the main driver of fast inhibitory neurotransmission in the nervous system. GABA (CHEBI:16865), the major inhibitory neurotransmitter in the vertebrate brain, mediates neuronal inhibition by binding to the GABA/benzodiazepine receptor and opening a chloride ion-selective pore. GABA-A receptors assemble in specific combinations of receptor subunits from a pool of nineteen in a cell-type specific manner, giving rise to receptors with distinct distributions and functions in both physiological and disease states. Their many allosteric sites, which bind compounds with anticonvulsant, anti-anxiety, analgesic, sedative and anaesthetic properties make GABA-A receptors attractive drug targets.

Properties: Receptor components comprise an extracellular domain (ECD) rich in beta-sheets, a transmembrane domain (TMD) consisting of four alpha helices, and two intracellular, unstructured loops; a short M1–2 and a longer M3–4 loop, connecting the alpha-helices. The ECDs harbor the sites for the natural agonist GABA and drugs, such as benzodiazepines, while the TMD hosts the binding site for allosteric modulators such as endogenous neurosteroids.

Gene Ontology: GABA-A receptor complex (GO:1902711); chloride channel activity (GO:0005254); GABA-A receptor activity (GO:0004890); benzodiazepine receptor activity (GO:0008503); gamma-aminobutyric acid signaling pathway (GO:0007214)

Components:
Gabrg2 (Gamma-aminobutyric acid receptor subunit gamma-2, UniProt P18508), 1 copy
Gabra6 (Gamma-aminobutyric acid receptor subunit alpha-6, UniProt P30191), 2 copies
Gabrb3 (Gamma-aminobutyric acid receptor subunit beta-3, UniProt P63079), 2 copies

Ligands: gamma-aminobutyric acid (CHEBI:16865)
Rhea reactions: RHEA:29823
Evidence: biological system reconstruction evidence based on homology evidence used in manual assertion (ECO:0005610)
References: PMID 34417930, PMID 18790874